1,2-Dimethylhydrazine (part 11 of 21)
Mus musculus, Comparative Toxicogenomics Database, MeSH D019813

- Folic Acid inhibits the reaction [1,2-Dimethylhydrazine results in decreased expression of LIMS1 mRNA] (PMID 22206623)
- [1,2-Dimethylhydrazine co-treated with Folic Acid] results in increased expression of LIMS2 mRNA (PMID 22206623)
- [1,2-Dimethylhydrazine co-treated with Folic Acid] results in decreased expression of LIN37 mRNA (PMID 22206623)
- [1,2-Dimethylhydrazine co-treated with Folic Acid] results in decreased expression of LIN9 mRNA (PMID 22206623)
- [1,2-Dimethylhydrazine co-treated with Folic Acid] results in decreased expression of LINS1 mRNA (PMID 22206623)
- Folic Acid inhibits the reaction [1,2-Dimethylhydrazine results in decreased expression of LIPF mRNA] (PMID 22206623)
- [1,2-Dimethylhydrazine co-treated with Folic Acid] results in decreased expression of LITAF mRNA (PMID 22206623)
- [1,2-Dimethylhydrazine co-treated with Folic Acid] results in increased expression of LKAAEAR1 mRNA (PMID 22206623)
- [1,2-Dimethylhydrazine co-treated with Folic Acid] results in decreased expression of LLGL2 mRNA (PMID 22206623)
- Folic Acid inhibits the reaction [1,2-Dimethylhydrazine results in increased expression of LLPH mRNA] (PMID 22206623)
- [1,2-Dimethylhydrazine co-treated with Folic Acid] results in decreased expression of LMAN1 mRNA (PMID 22206623)
- [1,2-Dimethylhydrazine co-treated with Folic Acid] results in decreased expression of LMAN2 mRNA (PMID 22206623)
- [1,2-Dimethylhydrazine co-treated with Folic Acid] results in increased expression of LMBR1L mRNA (PMID 22206623)
- Folic Acid inhibits the reaction [1,2-Dimethylhydrazine results in increased expression of LMF2 mRNA] (PMID 22206623)
- Folic Acid inhibits the reaction [1,2-Dimethylhydrazine results in increased expression of LMNA mRNA] (PMID 22206623)
- [1,2-Dimethylhydrazine co-treated with Folic Acid] results in decreased expression of LMO4 mRNA (PMID 22206623)
- [1,2-Dimethylhydrazine co-treated with Folic Acid] results in decreased expression of LMO7 mRNA (PMID 22206623)
- [1,2-Dimethylhydrazine co-treated with Folic Acid] results in increased expression of LMX1B mRNA (PMID 22206623)
- [1,2-Dimethylhydrazine co-treated with Folic Acid] results in increased expression of LNX2 mRNA (PMID 22206623)
- [1,2-Dimethylhydrazine co-treated with Folic Acid] results in decreased expression of LONP1 mRNA (PMID 22206623)
- [1,2-Dimethylhydrazine co-treated with Folic Acid] results in decreased expression of LOXL1 mRNA (PMID 22206623)
- [1,2-Dimethylhydrazine co-treated with Folic Acid] results in decreased expression of LPAR6 mRNA (PMID 22206623)
- [1,2-Dimethylhydrazine co-treated with Folic Acid] results in decreased expression of LPO mRNA (PMID 22206623)
- Folic Acid inhibits the reaction [1,2-Dimethylhydrazine results in increased expression of LPP mRNA] (PMID 22206623)
- [1,2-Dimethylhydrazine co-treated with Folic Acid] results in decreased expression of LRBA mRNA (PMID 22206623)
- Folic Acid inhibits the reaction [1,2-Dimethylhydrazine results in decreased expression of LRCH1 mRNA] (PMID 22206623)
- [1,2-Dimethylhydrazine co-treated with Folic Acid] results in decreased expression of LRFN3 mRNA (PMID 22206623)
- Folic Acid inhibits the reaction [1,2-Dimethylhydrazine results in increased expression of LRFN4 mRNA] (PMID 22206623)
- Folic Acid inhibits the reaction [1,2-Dimethylhydrazine results in increased expression of LRG1 mRNA] (PMID 22206623)
- [1,2-Dimethylhydrazine co-treated with Folic Acid] results in increased expression of LRIF1 mRNA (PMID 22206623)
- [1,2-Dimethylhydrazine co-treated with Folic Acid] results in decreased expression of LRIG1 mRNA (PMID 22206623)
- Folic Acid inhibits the reaction [1,2-Dimethylhydrazine results in decreased expression of LRIG2 mRNA] (PMID 22206623)
- [1,2-Dimethylhydrazine co-treated with Folic Acid] results in decreased expression of LRIG3 mRNA (PMID 22206623)
- [1,2-Dimethylhydrazine co-treated with Folic Acid] results in decreased expression of LRP1 mRNA (PMID 22206623)
- Folic Acid inhibits the reaction [1,2-Dimethylhydrazine results in increased expression of LRP10 mRNA] (PMID 22206623)
- [1,2-Dimethylhydrazine co-treated with Folic Acid] results in decreased expression of LRP12 mRNA (PMID 22206623)
- [1,2-Dimethylhydrazine co-treated with Folic Acid] results in decreased expression of LRPAP1 mRNA (PMID 22206623)
- [1,2-Dimethylhydrazine co-treated with Folic Acid] results in increased expression of LRPPRC mRNA (PMID 22206623)
- Folic Acid inhibits the reaction [1,2-Dimethylhydrazine results in increased expression of LRRC1 mRNA] (PMID 22206623)
- [1,2-Dimethylhydrazine co-treated with Folic Acid] results in decreased expression of LRRC19 mRNA (PMID 22206623)
- [1,2-Dimethylhydrazine co-treated with Folic Acid] results in decreased expression of LRRC41 mRNA (PMID 22206623)
- [1,2-Dimethylhydrazine co-treated with Folic Acid] results in increased expression of LRRC58 mRNA (PMID 22206623)
- Folic Acid inhibits the reaction [1,2-Dimethylhydrazine results in increased expression of LRRC59 mRNA] (PMID 22206623)
- [1,2-Dimethylhydrazine co-treated with Folic Acid] results in increased expression of LRRC61 mRNA (PMID 22206623)
- [1,2-Dimethylhydrazine co-treated with Folic Acid] results in increased expression of LRRC75A mRNA (PMID 22206623)
- [1,2-Dimethylhydrazine co-treated with Folic Acid] results in decreased expression of LRRC8A mRNA (PMID 22206623)
- [1,2-Dimethylhydrazine co-treated with Folic Acid] results in decreased expression of LRRC8D mRNA (PMID 22206623)
- [1,2-Dimethylhydrazine co-treated with Folic Acid] results in increased expression of LRRFIP1 mRNA (PMID 22206623)
- [1,2-Dimethylhydrazine co-treated with Folic Acid] results in decreased expression of LRRK2 mRNA (PMID 22206623)
- [1,2-Dimethylhydrazine co-treated with Folic Acid] results in decreased expression of LRWD1 mRNA (PMID 22206623)
- [1,2-Dimethylhydrazine co-treated with Folic Acid] results in decreased expression of LSM1 mRNA (PMID 22206623)
- [1,2-Dimethylhydrazine co-treated with Folic Acid] results in decreased expression of LSM10 mRNA (PMID 22206623)
- [1,2-Dimethylhydrazine co-treated with Folic Acid] results in decreased expression of LSM14A mRNA (PMID 22206623)
- Folic Acid inhibits the reaction [1,2-Dimethylhydrazine results in increased expression of LSM2 mRNA] (PMID 22206623)
- [1,2-Dimethylhydrazine co-treated with Folic Acid] results in decreased expression of LSM3 mRNA (PMID 22206623)
- [1,2-Dimethylhydrazine co-treated with Folic Acid] results in decreased expression of LSM4 mRNA (PMID 22206623)
- [1,2-Dimethylhydrazine co-treated with Folic Acid] results in decreased expression of LSM5 mRNA (PMID 22206623)
- Folic Acid inhibits the reaction [1,2-Dimethylhydrazine results in increased expression of LSM6 mRNA] (PMID 22206623)
- [1,2-Dimethylhydrazine co-treated with Folic Acid] results in decreased expression of LSM7 mRNA (PMID 22206623)
- [1,2-Dimethylhydrazine co-treated with Folic Acid] results in decreased expression of LSM8 mRNA (PMID 22206623)
- [1,2-Dimethylhydrazine co-treated with Folic Acid] results in decreased expression of LSR mRNA (PMID 22206623)
- [1,2-Dimethylhydrazine co-treated with Folic Acid] results in increased expression of LTBP2 mRNA (PMID 22206623)
- [1,2-Dimethylhydrazine co-treated with Folic Acid] results in increased expression of LTBP3 mRNA (PMID 22206623)
- [1,2-Dimethylhydrazine co-treated with Folic Acid] results in decreased expression of LTBP4 mRNA (PMID 22206623)
- Folic Acid inhibits the reaction [1,2-Dimethylhydrazine results in increased expression of LTBR mRNA] (PMID 22206623)
- [1,2-Dimethylhydrazine co-treated with Folic Acid] results in decreased expression of LUC7L3 mRNA (PMID 22206623)
- [1,2-Dimethylhydrazine co-treated with Folic Acid] results in decreased expression of LURAP1L mRNA (PMID 22206623)
- [1,2-Dimethylhydrazine co-treated with Folic Acid] results in decreased expression of LY6A mRNA (PMID 22206623)
- [1,2-Dimethylhydrazine co-treated with Folic Acid] results in increased expression of LY6G6C mRNA (PMID 22206623)
- [1,2-Dimethylhydrazine co-treated with Folic Acid] results in decreased expression of LYNX1 mRNA (PMID 22206623)
- [1,2-Dimethylhydrazine co-treated with Folic Acid] results in decreased expression of LYPD8 mRNA (PMID 22206623)
- [1,2-Dimethylhydrazine co-treated with Folic Acid] results in decreased expression of LYPLA2 mRNA (PMID 22206623)
- [1,2-Dimethylhydrazine co-treated with Folic Acid] results in decreased expression of LYRM2 mRNA (PMID 22206623)
- [1,2-Dimethylhydrazine co-treated with Folic Acid] results in decreased expression of LYRM4 mRNA (PMID 22206623)
- [1,2-Dimethylhydrazine co-treated with Folic Acid] results in decreased expression of LYSET mRNA (PMID 22206623)
- Folic Acid inhibits the reaction [1,2-Dimethylhydrazine results in decreased expression of LYSMD1 mRNA] (PMID 22206623)
- Folic Acid inhibits the reaction [1,2-Dimethylhydrazine results in increased expression of LYSMD2 mRNA] (PMID 22206623)
- Folic Acid inhibits the reaction [1,2-Dimethylhydrazine results in decreased expression of LYVE1 mRNA] (PMID 22206623)
- Folic Acid inhibits the reaction [1,2-Dimethylhydrazine results in increased expression of LYZ1 mRNA] (PMID 22206623)
- [1,2-Dimethylhydrazine co-treated with Folic Acid] results in decreased expression of LZTR1 mRNA (PMID 22206623)
- [1,2-Dimethylhydrazine co-treated with Folic Acid] results in decreased expression of LZTS2 mRNA (PMID 22206623)
- [1,2-Dimethylhydrazine co-treated with Folic Acid] results in increased expression of LZTS3 mRNA (PMID 22206623)
- [1,2-Dimethylhydrazine co-treated with Folic Acid] results in decreased expression of M6PR mRNA (PMID 22206623)
- [1,2-Dimethylhydrazine co-treated with Folic Acid] results in increased expression of MACF1 mRNA (PMID 22206623)
- [1,2-Dimethylhydrazine co-treated with Folic Acid] results in increased expression of MACIR mRNA (PMID 22206623)
- [1,2-Dimethylhydrazine co-treated with Folic Acid] results in decreased expression of MACROH2A1 mRNA (PMID 22206623)
- [1,2-Dimethylhydrazine co-treated with Folic Acid] results in decreased expression of MAD2L1BP mRNA (PMID 22206623)
- [1,2-Dimethylhydrazine co-treated with Folic Acid] results in increased expression of MADCAM1 mRNA (PMID 22206623)
- Folic Acid inhibits the reaction [1,2-Dimethylhydrazine results in increased expression of MAEA mRNA] (PMID 22206623)
- [1,2-Dimethylhydrazine co-treated with Folic Acid] results in decreased expression of MAFF mRNA (PMID 22206623)
- [1,2-Dimethylhydrazine co-treated with Folic Acid] results in decreased expression of MAFK mRNA (PMID 22206623)
- [1,2-Dimethylhydrazine co-treated with Folic Acid] results in decreased expression of MAGED1 mRNA (PMID 22206623)
- [1,2-Dimethylhydrazine co-treated with Folic Acid] results in decreased expression of MAGOH mRNA (PMID 22206623)
- [1,2-Dimethylhydrazine co-treated with Folic Acid] results in decreased expression of MAGOHB mRNA (PMID 22206623)
- [1,2-Dimethylhydrazine co-treated with Folic Acid] results in decreased expression of MAIP1 mRNA (PMID 22206623)
- [1,2-Dimethylhydrazine co-treated with Folic Acid] results in decreased expression of MAL2 mRNA (PMID 22206623)
- [1,2-Dimethylhydrazine co-treated with Folic Acid] results in decreased expression of MALL mRNA (PMID 22206623)
- [1,2-Dimethylhydrazine co-treated with Folic Acid] results in decreased expression of MALSU1 mRNA (PMID 22206623)
- Folic Acid inhibits the reaction [1,2-Dimethylhydrazine results in decreased expression of MAN1C1 mRNA] (PMID 22206623)
- [1,2-Dimethylhydrazine co-treated with Folic Acid] results in decreased expression of MAN2A1 mRNA (PMID 22206623)
- [1,2-Dimethylhydrazine co-treated with Folic Acid] results in decreased expression of MAN2B2 mRNA (PMID 22206623)
- Folic Acid inhibits the reaction [1,2-Dimethylhydrazine results in decreased expression of MAN2C1 mRNA] (PMID 22206623)
- [1,2-Dimethylhydrazine co-treated with Folic Acid] results in decreased expression of MANBAL mRNA (PMID 22206623)
- [1,2-Dimethylhydrazine co-treated with Folic Acid] results in decreased expression of MANF mRNA (PMID 22206623)
- [1,2-Dimethylhydrazine co-treated with Folic Acid] results in decreased expression of MANSC1 mRNA (PMID 22206623)
- [1,2-Dimethylhydrazine co-treated with Folic Acid] results in decreased expression of MAOA mRNA (PMID 22206623)
- [1,2-Dimethylhydrazine co-treated with Folic Acid] results in increased expression of MAP1B mRNA (PMID 22206623)
- [1,2-Dimethylhydrazine co-treated with Folic Acid] results in decreased expression of MAP1LC3A mRNA (PMID 22206623)
- [1,2-Dimethylhydrazine co-treated with Folic Acid] results in decreased expression of MAP1LC3B mRNA (PMID 22206623)
- [1,2-Dimethylhydrazine co-treated with Folic Acid] results in decreased expression of MAP1S mRNA (PMID 22206623)
- [1,2-Dimethylhydrazine co-treated with Folic Acid] results in decreased expression of MAP2K1 mRNA (PMID 22206623)
- [1,2-Dimethylhydrazine co-treated with Folic Acid] results in decreased expression of MAP2K2 mRNA (PMID 22206623)
- [1,2-Dimethylhydrazine co-treated with Folic Acid] results in decreased expression of MAP2K3 mRNA (PMID 22206623)
- [1,2-Dimethylhydrazine co-treated with Folic Acid] results in decreased expression of MAP3K11 mRNA (PMID 22206623)
- Folic Acid inhibits the reaction [1,2-Dimethylhydrazine results in decreased expression of MAP4K3 mRNA] (PMID 22206623)
- Folic Acid inhibits the reaction [1,2-Dimethylhydrazine results in decreased expression of MAP4K5 mRNA] (PMID 22206623)
- [1,2-Dimethylhydrazine co-treated with Folic Acid] results in decreased expression of MAPK1 mRNA (PMID 22206623)
- [1,2-Dimethylhydrazine co-treated with Folic Acid] results in increased expression of MAPK11 mRNA (PMID 22206623)
- [1,2-Dimethylhydrazine co-treated with Folic Acid] results in decreased expression of MAPK13 mRNA (PMID 22206623)
- [1,2-Dimethylhydrazine co-treated with Folic Acid] results in decreased expression of MAPK1IP1 mRNA (PMID 22206623)
- Folic Acid inhibits the reaction [1,2-Dimethylhydrazine results in increased expression of MAPK3 mRNA] (PMID 22206623)
- [1,2-Dimethylhydrazine co-treated with Folic Acid] results in increased expression of MAPKAPK2 mRNA (PMID 22206623)
- [1,2-Dimethylhydrazine co-treated with Folic Acid] results in decreased expression of MAPRE1 mRNA (PMID 22206623)
- [1,2-Dimethylhydrazine co-treated with Folic Acid] results in increased expression of MAPRE3 mRNA (PMID 22206623)
- [1,2-Dimethylhydrazine co-treated with Folic Acid] results in decreased expression of MARCHF5 mRNA (PMID 22206623)
- [1,2-Dimethylhydrazine co-treated with Folic Acid] results in decreased expression of MARCHF8 mRNA (PMID 22206623)
- [1,2-Dimethylhydrazine co-treated with Folic Acid] results in decreased expression of MARCKS mRNA (PMID 22206623)
- Folic Acid inhibits the reaction [1,2-Dimethylhydrazine results in increased expression of MARCKSL1 mRNA] (PMID 22206623)
- Folic Acid inhibits the reaction [1,2-Dimethylhydrazine results in increased expression of MARK3 mRNA] (PMID 22206623)
- [1,2-Dimethylhydrazine co-treated with Folic Acid] results in decreased expression of MARK4 mRNA (PMID 22206623)
- [1,2-Dimethylhydrazine co-treated with Folic Acid] results in decreased expression of MARVELD3 mRNA (PMID 22206623)
- [1,2-Dimethylhydrazine co-treated with Folic Acid] results in decreased expression of MAST2 mRNA (PMID 22206623)
- [1,2-Dimethylhydrazine co-treated with Folic Acid] results in decreased expression of MAT2A mRNA (PMID 22206623)
- Folic Acid inhibits the reaction [1,2-Dimethylhydrazine results in decreased expression of MAT2B mRNA] (PMID 22206623)
- [1,2-Dimethylhydrazine co-treated with Folic Acid] results in decreased expression of MAVS mRNA (PMID 22206623)
- [1,2-Dimethylhydrazine co-treated with Folic Acid] results in decreased expression of MBD1 mRNA (PMID 22206623)
- Folic Acid inhibits the reaction [1,2-Dimethylhydrazine results in increased expression of MBD2 mRNA] (PMID 22206623)
- [1,2-Dimethylhydrazine co-treated with Folic Acid] results in decreased expression of MBNL1 mRNA (PMID 22206623)
- [1,2-Dimethylhydrazine co-treated with Folic Acid] results in decreased expression of MBNL2 mRNA (PMID 22206623)
- [1,2-Dimethylhydrazine co-treated with Folic Acid] results in decreased expression of MBOAT1 mRNA (PMID 22206623)
- Folic Acid inhibits the reaction [1,2-Dimethylhydrazine results in increased expression of MBOAT7 mRNA] (PMID 22206623)
- [1,2-Dimethylhydrazine co-treated with Folic Acid] results in decreased expression of MBP mRNA (PMID 22206623)
- [1,2-Dimethylhydrazine co-treated with Folic Acid] results in decreased expression of MCCC1 mRNA (PMID 22206623)
- [1,2-Dimethylhydrazine co-treated with Folic Acid] results in decreased expression of MCL1 mRNA (PMID 22206623)
- [1,2-Dimethylhydrazine co-treated with Folic Acid] results in decreased expression of MCM10 mRNA (PMID 22206623)
- [1,2-Dimethylhydrazine co-treated with Folic Acid] results in decreased expression of MCM4 mRNA (PMID 22206623)
- [1,2-Dimethylhydrazine co-treated with Folic Acid] results in decreased expression of MCM6 mRNA (PMID 22206623)
- [1,2-Dimethylhydrazine co-treated with Folic Acid] results in decreased expression of MCM7 mRNA (PMID 22206623)
- [1,2-Dimethylhydrazine co-treated with Folic Acid] results in decreased expression of MCMBP mRNA (PMID 22206623)
- [1,2-Dimethylhydrazine co-treated with Folic Acid] results in decreased expression of MCRIP2 mRNA (PMID 22206623)
- [1,2-Dimethylhydrazine co-treated with Folic Acid] results in decreased expression of MCTS1 mRNA (PMID 22206623)
- [1,2-Dimethylhydrazine co-treated with Folic Acid] results in decreased expression of MCTS2 mRNA (PMID 22206623)
- [1,2-Dimethylhydrazine co-treated with Folic Acid] results in decreased expression of MCUR1 mRNA (PMID 22206623)
- [1,2-Dimethylhydrazine co-treated with Folic Acid] results in increased expression of MDFIC mRNA (PMID 22206623)
- [1,2-Dimethylhydrazine co-treated with Folic Acid] results in decreased expression of MDH1 mRNA (PMID 22206623)
- [1,2-Dimethylhydrazine co-treated with Folic Acid] results in decreased expression of MDH2 mRNA (PMID 22206623)
- [1,2-Dimethylhydrazine co-treated with Folic Acid] results in increased expression of MDM2 mRNA (PMID 22206623)
- [1,2-Dimethylhydrazine co-treated with Folic Acid] results in decreased expression of MDP1 mRNA (PMID 22206623)
- [1,2-Dimethylhydrazine co-treated with Folic Acid] results in decreased expression of ME1 mRNA (PMID 22206623)
- [1,2-Dimethylhydrazine co-treated with Folic Acid] results in decreased expression of ME2 mRNA (PMID 22206623)
- [1,2-Dimethylhydrazine co-treated with Folic Acid] results in decreased expression of MEA1 mRNA (PMID 22206623)
- [1,2-Dimethylhydrazine co-treated with Folic Acid] results in decreased expression of MEAF6 mRNA (PMID 22206623)
- [1,2-Dimethylhydrazine co-treated with Folic Acid] results in decreased expression of MED1 mRNA (PMID 22206623)
- [1,2-Dimethylhydrazine co-treated with Folic Acid] results in decreased expression of MED10 mRNA (PMID 22206623)
- [1,2-Dimethylhydrazine co-treated with Folic Acid] results in decreased expression of MED11 mRNA (PMID 22206623)
- Folic Acid inhibits the reaction [1,2-Dimethylhydrazine results in increased expression of MED12 mRNA] (PMID 22206623)
- [1,2-Dimethylhydrazine co-treated with Folic Acid] results in decreased expression of MED14 mRNA (PMID 22206623)
- [1,2-Dimethylhydrazine co-treated with Folic Acid] results in increased expression of MED16 mRNA (PMID 22206623)
- [1,2-Dimethylhydrazine co-treated with Folic Acid] results in increased expression of MED18 mRNA (PMID 22206623)
- [1,2-Dimethylhydrazine co-treated with Folic Acid] results in decreased expression of MED20 mRNA (PMID 22206623)
- [1,2-Dimethylhydrazine co-treated with Folic Acid] results in decreased expression of MED21 mRNA (PMID 22206623)
- [1,2-Dimethylhydrazine co-treated with Folic Acid] results in decreased expression of MED22 mRNA (PMID 22206623)
- [1,2-Dimethylhydrazine co-treated with Folic Acid] results in decreased expression of MED24 mRNA (PMID 22206623)
- [1,2-Dimethylhydrazine co-treated with Folic Acid] results in decreased expression of MED26 mRNA (PMID 22206623)
- Folic Acid inhibits the reaction [1,2-Dimethylhydrazine results in increased expression of MED27 mRNA] (PMID 22206623)
- [1,2-Dimethylhydrazine co-treated with Folic Acid] results in decreased expression of MED30 mRNA (PMID 22206623)
- [1,2-Dimethylhydrazine co-treated with Folic Acid] results in decreased expression of MED31 mRNA (PMID 22206623)
- [1,2-Dimethylhydrazine co-treated with Folic Acid] results in decreased expression of MED4 mRNA (PMID 22206623)
- [1,2-Dimethylhydrazine co-treated with Folic Acid] results in decreased expression of MED6 mRNA (PMID 22206623)
- [1,2-Dimethylhydrazine co-treated with Folic Acid] results in decreased expression of MED7 mRNA (PMID 22206623)
- [1,2-Dimethylhydrazine co-treated with Folic Acid] results in decreased expression of MED9 mRNA (PMID 22206623)
- Folic Acid inhibits the reaction [1,2-Dimethylhydrazine results in increased expression of MEG3 mRNA] (PMID 22206623)
- [1,2-Dimethylhydrazine co-treated with Folic Acid] results in decreased expression of MEP1A mRNA (PMID 22206623)
- Folic Acid inhibits the reaction [1,2-Dimethylhydrazine results in decreased expression of MEP1B mRNA] (PMID 22206623)
- [1,2-Dimethylhydrazine co-treated with Folic Acid] results in increased expression of MEPCE mRNA (PMID 22206623)
- Folic Acid inhibits the reaction [1,2-Dimethylhydrazine results in increased expression of METAP1 mRNA] (PMID 22206623)
- [1,2-Dimethylhydrazine co-treated with Folic Acid] results in decreased expression of METAP2 mRNA (PMID 22206623)
- Folic Acid inhibits the reaction [1,2-Dimethylhydrazine results in increased expression of METRN mRNA] (PMID 22206623)
- [1,2-Dimethylhydrazine co-treated with Folic Acid] results in decreased expression of METRNL mRNA (PMID 22206623)
- [1,2-Dimethylhydrazine co-treated with Folic Acid] results in decreased expression of METTL15 mRNA (PMID 22206623)
- [1,2-Dimethylhydrazine co-treated with Folic Acid] results in increased expression of METTL18 mRNA (PMID 22206623)
- [1,2-Dimethylhydrazine co-treated with Folic Acid] results in decreased expression of METTL23 mRNA (PMID 22206623)
- [1,2-Dimethylhydrazine co-treated with Folic Acid] results in decreased expression of METTL26 mRNA (PMID 22206623)
- [1,2-Dimethylhydrazine co-treated with Folic Acid] results in decreased expression of METTL27 mRNA (PMID 22206623)
- Folic Acid inhibits the reaction [1,2-Dimethylhydrazine results in increased expression of METTL3 mRNA] (PMID 22206623)
- [1,2-Dimethylhydrazine co-treated with Folic Acid] results in decreased expression of METTL9 mRNA (PMID 22206623)
- [1,2-Dimethylhydrazine co-treated with Folic Acid] results in decreased expression of MFAP1A mRNA (PMID 22206623)
- [1,2-Dimethylhydrazine co-treated with Folic Acid] results in increased expression of MFAP4 mRNA (PMID 22206623)
- [1,2-Dimethylhydrazine co-treated with Folic Acid] results in decreased expression of MFN2 mRNA (PMID 22206623)
- [1,2-Dimethylhydrazine co-treated with Folic Acid] results in decreased expression of MFSD10 mRNA (PMID 22206623)
- [1,2-Dimethylhydrazine co-treated with Folic Acid] results in decreased expression of MFSD13A mRNA (PMID 22206623)
- [1,2-Dimethylhydrazine co-treated with Folic Acid] results in decreased expression of MFSD14B mRNA (PMID 22206623)
- [1,2-Dimethylhydrazine co-treated with Folic Acid] results in decreased expression of MFSD4A mRNA (PMID 22206623)
- Folic Acid inhibits the reaction [1,2-Dimethylhydrazine results in increased expression of MFSD5 mRNA] (PMID 22206623)
- [1,2-Dimethylhydrazine co-treated with Folic Acid] results in decreased expression of MGAT2 mRNA (PMID 22206623)
- Folic Acid inhibits the reaction [1,2-Dimethylhydrazine results in increased expression of MGP mRNA] (PMID 22206623)
- [1,2-Dimethylhydrazine co-treated with Folic Acid] results in decreased expression of MGST1 mRNA (PMID 22206623)
- [1,2-Dimethylhydrazine co-treated with Folic Acid] results in decreased expression of MGST2 mRNA (PMID 22206623)
- [1,2-Dimethylhydrazine co-treated with Folic Acid] results in decreased expression of MGST3 mRNA (PMID 22206623)
- [1,2-Dimethylhydrazine co-treated with Folic Acid] results in increased expression of MIA2 mRNA (PMID 22206623)
- [1,2-Dimethylhydrazine co-treated with Folic Acid] results in increased expression of MIB2 mRNA (PMID 22206623)
- [1,2-Dimethylhydrazine co-treated with Folic Acid] results in increased expression of MICALL1 mRNA (PMID 22206623)
- Folic Acid inhibits the reaction [1,2-Dimethylhydrazine results in increased expression of MICALL2 mRNA] (PMID 22206623)
- [1,2-Dimethylhydrazine co-treated with Folic Acid] results in decreased expression of MICOS10 mRNA (PMID 22206623)
- [1,2-Dimethylhydrazine co-treated with Folic Acid] results in decreased expression of MICOS13 mRNA (PMID 22206623)
- [1,2-Dimethylhydrazine co-treated with Folic Acid] results in increased expression of MICU1 mRNA (PMID 22206623)
- [1,2-Dimethylhydrazine co-treated with Folic Acid] results in decreased expression of MIDN mRNA (PMID 22206623)
- [1,2-Dimethylhydrazine co-treated with Folic Acid] results in decreased expression of MIEN1 mRNA (PMID 22206623)
- [1,2-Dimethylhydrazine co-treated with Folic Acid] results in increased expression of MINDY1 mRNA (PMID 22206623)
- [1,2-Dimethylhydrazine co-treated with Folic Acid] results in decreased expression of MINDY2 mRNA (PMID 22206623)
- [1,2-Dimethylhydrazine co-treated with Folic Acid] results in decreased expression of MINDY3 mRNA (PMID 22206623)
- [1,2-Dimethylhydrazine co-treated with Folic Acid] results in increased expression of MINK1 mRNA (PMID 22206623)
- [1,2-Dimethylhydrazine co-treated with Folic Acid] results in decreased expression of MINPP1 mRNA (PMID 22206623)
- [1,2-Dimethylhydrazine co-treated with Folic Acid] results in increased expression of MIRT1 mRNA (PMID 22206623)
- [1,2-Dimethylhydrazine co-treated with Folic Acid] results in decreased expression of MIS18A mRNA (PMID 22206623)
- [1,2-Dimethylhydrazine co-treated with Folic Acid] results in decreased expression of MISP mRNA (PMID 22206623)
- [1,2-Dimethylhydrazine co-treated with Folic Acid] results in decreased expression of MIX23 mRNA (PMID 22206623)
- Carboplatin inhibits the reaction [1,2-Dimethylhydrazine results in increased expression of MKI67 protein] (PMID 33190582)
- Carboplatin promotes the reaction [Pulsatilla saponin A inhibits the reaction [1,2-Dimethylhydrazine results in increased expression of MKI67 protein]] (PMID 33190582)
- Pulsatilla saponin A inhibits the reaction [1,2-Dimethylhydrazine results in increased expression of MKI67 protein] (PMID 33190582)
- Pulsatilla saponin A promotes the reaction [Carboplatin inhibits the reaction [1,2-Dimethylhydrazine results in increased expression of MKI67 protein]] (PMID 33190582)
- [1,2-Dimethylhydrazine co-treated with Folic Acid] results in increased expression of MKLN1 mRNA (PMID 22206623)
- [1,2-Dimethylhydrazine co-treated with Folic Acid] results in decreased expression of MKRN1 mRNA (PMID 22206623)
- [1,2-Dimethylhydrazine co-treated with Folic Acid] results in decreased expression of MKRN2OS mRNA (PMID 22206623)
- [1,2-Dimethylhydrazine co-treated with Folic Acid] results in decreased expression of MLH1 mRNA (PMID 22206623)
- [NFE2L2 protein affects the susceptibility to 1,2-Dimethylhydrazine] which results in decreased expression of MLH1 mRNA (PMID 26388957)
- [1,2-Dimethylhydrazine co-treated with Folic Acid] results in decreased expression of MLKL mRNA (PMID 22206623)
- Folic Acid inhibits the reaction [1,2-Dimethylhydrazine results in decreased expression of MLLT1 mRNA] (PMID 22206623)
- Folic Acid inhibits the reaction [1,2-Dimethylhydrazine results in decreased expression of MLLT6 mRNA] (PMID 22206623)
- [1,2-Dimethylhydrazine co-treated with Folic Acid] results in decreased expression of MLST8 mRNA (PMID 22206623)
- [1,2-Dimethylhydrazine co-treated with Folic Acid] results in decreased expression of MLX mRNA (PMID 22206623)
- [1,2-Dimethylhydrazine co-treated with Folic Acid] results in decreased expression of MLXIP mRNA (PMID 22206623)
- [1,2-Dimethylhydrazine co-treated with Folic Acid] results in decreased expression of MLYCD mRNA (PMID 22206623)
- [1,2-Dimethylhydrazine co-treated with Folic Acid] results in decreased expression of MMAA mRNA (PMID 22206623)
- [1,2-Dimethylhydrazine co-treated with Folic Acid] results in decreased expression of MMACHC mRNA (PMID 22206623)
- [1,2-Dimethylhydrazine co-treated with Folic Acid] results in increased expression of MMADHC mRNA (PMID 22206623)
- Folic Acid inhibits the reaction [1,2-Dimethylhydrazine results in decreased expression of MMGT1 mRNA] (PMID 22206623)
- [1,2-Dimethylhydrazine co-treated with Folic Acid] results in increased expression of MMGT2 mRNA (PMID 22206623)
- Folic Acid inhibits the reaction [1,2-Dimethylhydrazine results in increased expression of MMP11 mRNA] (PMID 22206623)
- Folic Acid inhibits the reaction [1,2-Dimethylhydrazine results in increased expression of MMP14 mRNA] (PMID 22206623)
- Folic Acid inhibits the reaction [1,2-Dimethylhydrazine results in decreased expression of MMP19 mRNA] (PMID 22206623)
- [1,2-Dimethylhydrazine co-treated with Folic Acid] results in decreased expression of MMP2 mRNA (PMID 22206623)
- [1,2-Dimethylhydrazine co-treated with Folic Acid] results in decreased expression of MNT mRNA (PMID 22206623)
- [1,2-Dimethylhydrazine co-treated with Folic Acid] results in decreased expression of MOB1A mRNA (PMID 22206623)
- [1,2-Dimethylhydrazine co-treated with Folic Acid] results in decreased expression of MOB2 mRNA (PMID 22206623)
- [1,2-Dimethylhydrazine co-treated with Folic Acid] results in decreased expression of MOB3A mRNA (PMID 22206623)
